A drug

[Properties]
  Formula: PO3F. 2Na
  Exact mass: 143.9364
  Mol weight: 143.95

[Efficacy]
  Dental caries prophylactic

This drug is Sodium monofluorophosphate (USP).
KEGG drug D05864
Also called: Aim (TN)

[Classification]
  Anatomical Therapeutic Chemical (ATC) classification > A ALIMENTARY TRACT AND METABOLISM > A01 STOMATOLOGICAL PREPARATIONS > A01A STOMATOLOGICAL PREPARATIONS > A01AA Caries prophylactic agents > A01AA02 Sodium monofluorophosphate
  Anatomical Therapeutic Chemical (ATC) classification > A ALIMENTARY TRACT AND METABOLISM > A12 MINERAL SUPPLEMENTS > A12C OTHER MINERAL SUPPLEMENTS > A12CD Fluoride > A12CD02 Sodium monofluorophosphate
  Risk category of Japanese OTC drugs > Third-class OTC drugs > Inorganic and organic chemicals > Sodium monofluorophosphate

[Comment]
  ATC code: A01AA02 A12CD02

[Cross-references]
  CAS: 10163-15-2
  PubChem: 47207525
  ChEBI: 86431
  LigandBox: D05864
  J-GLOBAL: J148.102I
